(2E,9Z)-octadecadienoyl-CoA + H2O = (3R)-hydroxy-(9Z)-octadecenoyl-CoA
Rhea reaction RHEA:86491

Participants:
- (2E,9Z)-octadecadienoyl-CoA [(2E,9Z)-octadecadienoyl-CoA(4−)]: CHEBI:77553; formula C39H62N7O17P3S, charge -4; SMILES CCCCCCCC/C=C\CCCCC/C=C/C(=O)SCCNC(=O)CCNC(=O)[C@H](O)C(C)(C)COP(=O)([O-])OP(=O)([O-])OC[C@H]1O[C@@H](n2cnc3c(N)ncnc32)[C@H](O)[C@@H]1OP(=O)([O-])[O-]
- H2O [water]: CHEBI:15377; formula H2O, charge 0; SMILES O
- (3R)-hydroxy-(9Z)-octadecenoyl-CoA [(3R,9Z)-hydroxyoctadec-9-enoyl-CoA(4−)]: CHEBI:235452; formula C39H64N7O18P3S, charge -4; SMILES CCCCCCCC/C=C\CCCCC[C@@H](O)CC(=O)SCCNC(=O)CCNC(=O)[C@H](O)C(C)(C)COP(=O)([O-])OP(=O)([O-])OC[C@H]1O[C@@H](n2cnc3c(N)ncnc32)[C@H](O)[C@@H]1OP(=O)([O-])[O-]
Reaction SMILES (left to right): CCCCCCCC/C=C\CCCCC/C=C/C(=O)SCCNC(=O)CCNC(=O)[C@H](O)C(C)(C)COP(=O)([O-])OP(=O)([O-])OC[C@H]1O[C@@H](N2C=NC3=C2N=CN=C3N)[C@H](O)[C@@H]1OP(=O)([O-])[O-].[H]O[H]>>CCCCCCCC/C=C\CCCCC[C@@H](O)CC(=O)SCCNC(=O)CCNC(=O)[C@H](O)C(C)(C)COP(=O)([O-])OP(=O)([O-])OC[C@H]1O[C@@H](N2C=NC3=C2N=CN=C3N)[C@H](O)[C@@H]1OP(=O)([O-])[O-]
Status: approved, chemically balanced.
Comment: Inferred from experimental evidence in parent RHEA:78931.
Specific form of: a long-chain (3R)-hydroxyacyl-CoA = a long-chain (2E)-enoyl-CoA + H2O (RHEA:78931)

Enzymes curated in Swiss-Prot (3 proteins, 3 organisms):
- Homo sapiens (Human): HSD17B4, Peroxisomal multifunctional enzyme type 2 (P51659; physiological direction left-to-right; curator inference; PMID:15060085)
- Mus musculus (Mouse): Hsd17b4, Peroxisomal multifunctional enzyme type 2 (P51660; physiological direction left-to-right; by similarity)
- Rattus norvegicus (Rat): Hsd17b4, Peroxisomal multifunctional enzyme type 2 (P97852; physiological direction left-to-right; by similarity)
